comA regulon
Bacillus subtilis 168, CoryneRegNet 7

Regulator gene: BSU_31680, two-component response quorum-sensing regulator

Targets (6):
- degQ (BSU_31720), pleiotropic regulator: site AGATTTGCGGTGTCACGCAGGACTTTTTTGCATACTTTTCGGT, experimental (DBTBS), PMID 1901055
Operon starting at BSU_03770
  - rapC (BSU_03770), response regulator aspartate phosphatase: site TTGCGTGCTCCCGAAAACAAAGATTGCGTGTTTTTCGGGTTGGGACGGCCTATAAACATGATAAAATATGACATAAACA, experimental (DBTBS), PMID 10464187, 15968044
Operon starting at BSU_25830
  - rapE (BSU_25830), response regulator aspartate phosphatase; skin element: experimental (DBTBS), PMID 10629174
Operon starting at BSU_03480
  - srfAA (BSU_03480), surfactin synthetase: site TTGCGGCATCCCGCAAAAAATATTGCTGTAAATAAACT and TTTCGGCATCCCGCATGAAACTTTTCACCCATTTTTCG, experimental (DBTBS), PMID 1938922, 1715856, 8387999
Operon starting at BSU_12430
  - rapA (BSU_12430), response regulator aspartate phosphatase: site TTGCGGTTAGCCGAAATTCGACAATTGCGGTTATTTTGCG, experimental (DBTBS), PMID 1378051
Operon starting at BSU_37460
  - rapF (BSU_37460), response regulator aspartate phosphatase anti-activator of ComA: experimental (DBTBS), PMID 15968044
